Relations of Homo sapiens SPDYA in Comparative Toxicogenomics Database, through Pathway Commons

SPDYA is affected by 17beta-hydroxy-5alpha-androstan-3-one [PMID 29581250]; 2-palmitoylglycerol [PMID 37199045]; Aflatoxin B2 alpha [PMID 30157460]; Licochalcone B [PMID 33647349]; acrylamide [PMID 32763439]; aristolochic acid A [PMID 33212167]; benzo[a]pyrene [PMID 27901495]; bis(2-ethylhexyl) phthalate [PMID 31163220]; cadmium atom [PMID 35301059]; cisplatin [PMID 27392435]; malathion [PMID 37047231]; tris(2-butoxyethyl) phosphate [PMID 29024780].